HDAC4: innate immunity interactions
Curated in InnateDB. Organism: Homo sapiens.

APP interacts with HDAC4 (physical association). protein array, PMID 21832049
CEBPB interacts with HDAC4 (physical association). coimmunoprecipitation, epithelial cell, carcinoma cell line, PMID 18820298
Complex of 3 interactors (physical association). anti tag coimmunoprecipitation, heart, PMID 16260608
Complex of 3 interactors (physical association; PTGS2 dna). chromatin immunoprecipitation assay, epithelial cell, carcinoma cell line, PMID 18820298
Complex of 3 interactors (physical interaction). pull down, PMID 16260608
HDAC4 interacts with MIF4GD (physical association). pull down, epithelial cell, embryonic kidney cell line, PMID 21988832; coimmunoprecipitation, epithelial cell, embryonic kidney cell line, PMID 21988832; affinity chromatography technology, PMID 21988832
HDAC4 interacts with PTGS2 (physical association; PTGS2 dna). chromatin immunoprecipitation assay, epithelial cell, carcinoma cell line, PMID 18820298
NFKBIA physically interacts with HDAC4 (physical interaction). anti tag coimmunoprecipitation, kidney cell line, PMID 15536134
Phosphorylation of HDAC4 by MAPK1 (phosphorylation reaction; MAPK1 as enzyme, HDAC4 as enzyme target). protein kinase assay, PMID 11114188
YWHAE interacts with HDAC4 (physical association). anti tag coimmunoprecipitation, kidney cell line, PMID 17470459; affinity chromatography technology, PMID 10869435; affinity chromatography technology, PMID 17979178; affinity chromatography technology, PMID 23752268; affinity chromatography technology, PMID 19608861